cholesteryl linoleate (Homo sapiens): relations recorded in Recon X
Pathway Commons derived these pairs by rule from the database's reactions. Any PMIDs belong to those reactions, and may not test the pair.

cholesteryl linoleate is produced from cholesterol [PMID 2760547, 7822296, 9242919].
cholesteryl linoleate is used to produce cholesterol [PMID 8112342, 11230747]; linoleate [PMID 8112342, 11230747].